Organism: Homo sapiens

Ligands in cell-cell communication lists:
Acetyldigitoxin: listed by MetaLinksDB; metabolite inhibition; score 800
Chloroprocaine: listed by MetaLinksDB; metabolite inhibition; score 800
Deslanoside: listed by MetaLinksDB; metabolite inhibition; score 800
Digitoxin: listed by MetaLinksDB; metabolite inhibition; score 918
Digoxin: listed by MetaLinksDB; metabolite inhibition; score 884
Ethacrynic acid: listed by MetaLinksDB; metabolite inhibition; score 800
Omeprazole: listed by MetaLinksDB; metabolite inhibition; score 800
Ouabain: listed by MetaLinksDB; metabolite inhibition; score 982
Sodium: listed by MetaLinksDB; metabolite activation; score 986

Receptor: ATP1A1
Protein name: Sodium/potassium-transporting ATPase subunit alpha-1